3-Oxo-5,6-dehydrosuberyl-CoA
KEGG compound C19945
Also called: 3-Oxo-5,6-didehydrosuberoyl-CoA

## Properties
Formula: C29H44N7O20P3S
Exact mass: 935.1575
Mol weight: 935.68

## Reactions
3-Oxo-5,6-dehydrosuberyl-CoA semialdehyde + NADP+ + H2O <=> 3-Oxo-5,6-dehydrosuberyl-CoA + NADPH + H+ (R09820, EC 1.2.1.91)
3-Oxo-5,6-dehydrosuberyl-CoA + CoA <=> 5-Carboxy-2-pentenoyl-CoA + Acetyl-CoA (R09839, EC 2.3.1.223)

## Pathways
Phenylalanine metabolism (map00360)
Metabolic pathways (map01100)
Microbial metabolism in diverse environments (map01120)

## Modules
Phenylacetate degradation, phenylaxetate => acetyl-CoA/succinyl-CoA (M00878)

## Cross-references
PubChem: 135626411
